LBQ657
Homo sapiens, Comparative Toxicogenomics Database, MeSH C000609743

LBQ657 binds to protein:
- MME (PMID 27302413)

Interactions in context:
- [CES1 protein results in increased metabolism of sacubitril] which results in increased abundance of LBQ657 (PMID 27633002)
